PAX3 (paired box 3)
Homo sapiens, CollecTRI2

Regulator class: DNA-binding transcription factor
Content: signed links from curated resources and from text mining of abstracts (ExTRI2); counts in brackets are statements of an increase or a decrease

Activated targets (82):
- MET (MET proto-oncogene, receptor tyrosine kinase): ExTRI2, TRRUST, TFactS, GEREDB, DoRothEA_A (4 up, 1 down); PMID 8633043, 20067553, 9464541, 15520281, 28978033, 12587921, 8631247
- FGFR4 (fibroblast growth factor receptor 4): ExTRI2, SIGNOR, GEREDB (5 up, 0 down); PMID 25211658, 19100251, 20663909, 21882254, 18593883, 22648271, 19022756, 21521032 and 1 more
- PTBP1 (polypyrimidine tract binding protein 1): ExTRI2; PMID 28981396
- PAX2 (paired box 2): GEREDB; PMID 11641229
- MYOD1 (myogenic differentiation 1): ExTRI2, TFactS, SIGNOR, GEREDB (28 up, 3 down); PMID 18854138, 10529415, 11262400, 18508329, 20605921, 17187370, 9094722, 9368741 and 21 more
- EYA2 (EYA transcriptional coactivator and phosphatase 2): ExTRI2 (4 up, 0 down); PMID 11262400
- MITF (melanocyte inducing transcription factor): ExTRI2, TRRUST, DoRothEA_A (31 up, 3 down); PMID 20925909, 21965087, 19074888, 19026785, 9500554, 12668617, 10942418, 10938265 and 30 more
- TGFA (transforming growth factor alpha): ExTRI2; PMID 11863357, 36378335
- CD276 (CD276 molecule): ExTRI2 (2 up, 0 down); PMID 34552155
- MAP2 (microtubule associated protein 2): ExTRI2; PMID 36378335
- FLT1 (fms related receptor tyrosine kinase 1): ExTRI2; PMID 11863357, 16116481
- GPR39 (G protein-coupled receptor 39): ExTRI2; PMID 29079520
- DCT (dopachrome tautomerase): ExTRI2, TFactS, GEREDB (3 up, 1 down); PMID 1999537, 16857183, 15729346, 20032463, 37333245
- SIX1 (SIX homeobox 1): ExTRI2 (5 up, 0 down); PMID 11262400, 10557309
- PDGFB (platelet derived growth factor subunit B): ExTRI2 (2 up, 0 down); PMID 16142327
- CDH3 (cadherin 3): ExTRI2; PMID 22710718
- MEOX1 (mesenchyme homeobox 1): ExTRI2 (2 up, 0 down); PMID 11262400
- SOX10 (SRY-box transcription factor 10): ExTRI2, GEREDB (3 up, 0 down); PMID 11032856, 24760871
- HDAC5 (histone deacetylase 5): ExTRI2; PMID 21143873
- RET (ret proto-oncogene): ExTRI2 (3 up, 0 down); PMID 19853745, 21677782, 25267720, 12123817, 28927774, 34782358
- FOXD3 (forkhead box D3): ExTRI2, GEREDB; PMID 16386728, 11684651, 24360906
- TBX2 (T-box transcription factor 2): ExTRI2, SIGNOR (2 up, 0 down); PMID 25211658, 23020925
- POU3F2 (POU class 3 homeobox 2): ExTRI2; PMID 22988297, 24062982
- CPT1A (carnitine palmitoyltransferase 1A): ExTRI2 (2 up, 0 down); PMID 22533991
- POU4F1 (POU class 4 homeobox 1): ExTRI2; PMID 19077309
- ST8SIA2 (ST8 alpha-N-acetyl-neuraminide alpha-2,8-sialyltransferase 2): ExTRI2 (2 up, 0 down); PMID 11590174, 27651434, 16036108
- SYP (synaptophysin): ExTRI2; PMID 36378335
- CXCR4 (C-X-C motif chemokine receptor 4): ExTRI2, TRRUST (14 up, 0 down); PMID 20068066, 26205821, 29134414, 15184910, 12239174
- SNAI2 (snail family transcriptional repressor 2): ExTRI2; PMID 10557309
- PLAGL1 (PLAG1 like zinc finger 1): ExTRI2; PMID 29079520
- BCL2L1 (BCL2 like 1): ExTRI2, TRRUST, TFactS, DoRothEA_A (4 up, 1 down); PMID 10871843, 20421967, 11059777, 21802410
- CNR1 (cannabinoid receptor 1): ExTRI2 (3 up, 0 down); PMID 17471488, 15688035, 22037868, 19509271
- S100A1 (S100 calcium binding protein A1): ExTRI2; PMID 37333245
- PITX2 (paired like homeodomain 2): ExTRI2, SIGNOR (3 up, 0 down); PMID 21143873, 20978076
- MSX1 (msh homeobox 1): ExTRI2 (2 up, 0 down); PMID 10769239, 17727834
- IGF1R (insulin like growth factor 1 receptor): ExTRI2; PMID 20663909, 11735247, 31426421
- GREM1 (gremlin 1, DAN family BMP antagonist): ExTRI2; PMID 23645752
- MYOG (myogenin): ExTRI2, GEREDB (11 up, 7 down); PMID 11262400, 16964289, 22710712, 34552155, 16142327, 24577092, 19221588, 17922034 and 7 more
- MYOCD (myocardin): ExTRI2; PMID 22159413, 34697065
- FABP7 (fatty acid binding protein 7): ExTRI2 (2 up, 0 down); PMID 24760871
- CDX2 (caudal type homeobox 2): ExTRI2 (2 up, 0 down); PMID 24284205
- CCN3 (cellular communication network factor 3): ExTRI2 (2 up, 0 down); PMID 21423212
- OLIG2 (oligodendrocyte transcription factor 2): ExTRI2; PMID 33666281
- CDH2 (cadherin 2): ExTRI2; PMID 27651434
- TYR (tyrosinase): ExTRI2 (3 up, 0 down); PMID 15760338, 29865165, 21997191
- LBX1 (ladybird homeobox 1): ExTRI2, GEREDB (2 up, 0 down); PMID 17492753, 9622616, 12587921, 10512192
- CDH7 (cadherin 7): ExTRI2; PMID 27864937
- RASSF4 (Ras association domain family member 4): ExTRI2 (2 up, 0 down); PMID 24334454
- MMP2 (matrix metallopeptidase 2): ExTRI2 (2 up, 0 down); PMID 16077930
- CDKN1C (cyclin dependent kinase inhibitor 1C): ExTRI2, NTNU Curated; PMID 17986608, 10231856
- VEGFA (vascular endothelial growth factor A): ExTRI2 (3 up, 0 down); PMID 31847528, 16142327, 30826985
- FGF8 (fibroblast growth factor 8): ExTRI2 (2 up, 0 down); PMID 33589519, 35813575
- EGR1 (early growth response 1): ExTRI2; PMID 17986608
- UCP1 (uncoupling protein 1): ExTRI2; PMID 23781029
- FOXC2 (forkhead box C2): ExTRI2; PMID 21143873
- KCNJ10 (potassium inwardly rectifying channel subfamily J member 10): ExTRI2; PMID 37333245
- FOXO3 (forkhead box O3): ExTRI2; PMID 27458157
- ID3 (inhibitor of DNA binding 3): ExTRI2; PMID 19458195, 22862948
- MAPK9 (mitogen-activated protein kinase 9): ExTRI2; PMID 11861760
- TYRP1 (tyrosinase related protein 1): ExTRI2 (3 up, 0 down); PMID 10480898, 16280008, 15760338, 20032463
- NEFL (neurofilament light chain): ExTRI2; PMID 36378335
- PKM (pyruvate kinase M1/2): ExTRI2; PMID 28981396
- TUBB (tubulin beta class I): ExTRI2; PMID 36378335
- PMAIP1 (phorbol-12-myristate-13-acetate-induced protein 1): ExTRI2 (4 up, 0 down); PMID 23814486
- TGFB2 (transforming growth factor beta 2): ExTRI2, CytReg (3 up, 0 down); PMID 16787918, 19123128
- SLTM (SAFB like transcription modulator): ExTRI2 (10 up, 0 down); PMID 25531327, 20067553, 9721857, 25653235, 16651427, 36378335, 27840956, 18022385
- CDH1 (cadherin 1): ExTRI2; PMID 27651434
- BGLAP (bone gamma-carboxyglutamate protein): ExTRI2; PMID 24844413
- DES (desmin): ExTRI2; PMID 17396232, 17974128
- SLC2A4 (solute carrier family 2 member 4): ExTRI2 (3 up, 0 down); PMID 12414908
- KIT (KIT proto-oncogene, receptor tyrosine kinase): ExTRI2 (2 up, 0 down); PMID 20095975, 11041370
- RUNX2 (RUNX family transcription factor 2): ExTRI2; PMID 24844413
- LBX2 (ladybird homeobox 2): ExTRI2 (2 up, 0 down); PMID 17492753
- FOXF1 (forkhead box F1): ExTRI2; PMID 33627785
- NCAM1 (neural cell adhesion molecule 1): ExTRI2 (2 up, 0 down); PMID 10770948, 15039928, 36378335, 7546735
- DAPK1 (death associated protein kinase 1): ExTRI2; PMID 23645752
- NGFR (nerve growth factor receptor): ExTRI2; PMID 7546735
- SKP2 (S-phase kinase associated protein 2): ExTRI2; PMID 19339268, 12401804
- GPR161 (G protein-coupled receptor 161): ExTRI2; PMID 37461574
- FOXO1 (forkhead box O1): ExTRI2 (5 up, 1 down); PMID 17471488, 23645752, 11863357, 11171995, 22533991, 33627785, 32416589, 25030697 and 6 more
- NEUROG2 (neurogenin 2): ExTRI2, Pavlidis2021 (3 up, 0 down); PMID 21169561, 18308300, 36378335, 31169064
- MYF5 (myogenic factor 5): ExTRI2, SIGNOR, GEREDB, NTNU Curated (22 up, 2 down); PMID 23384562, 16951257, 19757389, 17039375, 24036067, 9094722, 19022756, 17396232 and 11 more

Repressed targets (46):
- ACKR3 (atypical chemokine receptor 3): ExTRI2 (3 up, 2 down); PMID 20068066
- ACTA1 (actin alpha 1, skeletal muscle): ExTRI2 (1 up, 5 down); PMID 33509264
- ALDH1L1 (aldehyde dehydrogenase 1 family member L1): ExTRI2; PMID 17111379
- BAX (BCL2 associated X, apoptosis regulator): ExTRI2, GEREDB (0 up, 2 down); PMID 18053811
- BMI1 (BMI1 proto-oncogene, polycomb ring finger): ExTRI2; PMID 31257132
- BMP4 (bone morphogenetic protein 4): ExTRI2, TFactS, NTNU Curated (0 up, 2 down); PMID 15688035
- CASP3 (caspase 3): ExTRI2; PMID 31847528
- CCND2 (cyclin D2): ExTRI2; PMID 29367756
- CDK6 (cyclin dependent kinase 6): ExTRI2; PMID 29367756
- CDKN1A (cyclin dependent kinase inhibitor 1A): ExTRI2 (1 up, 4 down); PMID 30587501, 25800090, 20453878
- CDKN1B (cyclin dependent kinase inhibitor 1B): ExTRI2, GEREDB (1 up, 5 down); PMID 17350164, 12401804, 17927973
- CDKN2A (cyclin dependent kinase inhibitor 2A): ExTRI2, GEREDB (0 up, 2 down); PMID 19047133
- DBX1 (developing brain homeobox 1): ExTRI2; PMID 28625870
- EGR2 (early growth response 2): ExTRI2; PMID 22532290
- ERBB3 (erb-b2 receptor tyrosine kinase 3): ExTRI2; PMID 16036108, 29367756
- FBXO32 (F-box protein 32): ExTRI2 (2 up, 1 down); PMID 24213577
- FOXG1 (forkhead box G1): GEREDB; PMID 19149881
- GFAP (glial fibrillary acidic protein): ExTRI2, NTNU Curated (1 up, 5 down); PMID 21371476, 27432276, 29864453, 7546735
- HES1 (hes family bHLH transcription factor 1): ExTRI2, Pavlidis2021 (1 up, 1 down); PMID 21169561, 18308300
- HEY1 (hes related family bHLH transcription factor with YRPW motif 1): ExTRI2; PMID 23645752
- HLA-C (major histocompatibility complex, class I, C): ExTRI2; PMID 16287709
- IGF2 (insulin like growth factor 2): ExTRI2 (0 up, 2 down); PMID 18788888
- IL24 (interleukin 24): ExTRI2 (0 up, 3 down); PMID 30190424
- LMO4 (LIM domain only 4): ExTRI2; PMID 9736723
- MAPK8 (mitogen-activated protein kinase 8): ExTRI2 (1 up, 1 down); PMID 30662807, 11861760
- MBP (myelin basic protein): ExTRI2, GEREDB (0 up, 5 down); PMID 7546735, 22532290, 12643284
- MCM5 (minichromosome maintenance complex component 5): ExTRI2 (1 up, 1 down); PMID 9601985
- MIR221 (microRNA 221): ExTRI2; PMID 29367756
- MIR95 (microRNA 95): ExTRI2; PMID 27984116
- MSX2 (msh homeobox 2): ExTRI2, NTNU Curated (0 up, 4 down); PMID 11807043, 18849531, 29577917, 37281643
- MYCN (MYCN proto-oncogene, bHLH transcription factor): ExTRI2 (2 up, 2 down); PMID 18335505, 31888889, 22065083, 29277758
- MYF6 (myogenic factor 6): ExTRI2 (1 up, 1 down); PMID 12561432, 20605921
- NNMT (nicotinamide N-methyltransferase): ExTRI2; PMID 28102366
- NOC3L (NOC3 like DNA replication regulator): ExTRI2; PMID 31383772
- PAX6 (paired box 6): ExTRI2, GEREDB (0 up, 2 down); PMID 19149881, 22111909
- PAX7 (paired box 7): ExTRI2 (2 up, 2 down); PMID 10079229, 15184910, 21143873, 35645295
- PDGFRA (platelet derived growth factor receptor alpha): ExTRI2, GEREDB (0 up, 2 down); PMID 10411402, 10208749
- POU3F1 (POU class 3 homeobox 1): ExTRI2; PMID 22532290
- PPP2R1A (protein phosphatase 2 scaffold subunit Aalpha): ExTRI2 (0 up, 3 down); PMID 29861864
- PRDM12 (PR/SET domain 12): ExTRI2; PMID 28625870
- RHOA (ras homolog family member A): ExTRI2; PMID 33509264
- SRF (serum response factor): ExTRI2; PMID 33509264
- ST8SIA4 (ST8 alpha-N-acetyl-neuraminide alpha-2,8-sialyltransferase 4): ExTRI2, GEREDB (1 up, 1 down); PMID 10770948, 27651434
- TP53 (tumor protein p53): ExTRI2 (0 up, 6 down); PMID 29937714, 11914272, 16303321, 22216266, 36191262
- TUBB3 (tubulin beta 3 class III): ExTRI2 (0 up, 3 down); PMID 28223217, 29864453
- VCAN (versican): ExTRI2, GEREDB (0 up, 2 down); PMID 9486530

Targets with no sign in the literature, given a positive sign by the database's default rules (55):
- ABAT (4-aminobutyrate aminotransferase): ExTRI2; PMID 17471488
- ASS1 (argininosuccinate synthase 1): ExTRI2; PMID 17471488
- CCND1 (cyclin D1): ExTRI2; PMID 30826985, 16381018
- CDC20 (cell division cycle 20): ExTRI2; PMID 22862948
- CDK4 (cyclin dependent kinase 4): ExTRI2; PMID 26199390
- CFL1 (cofilin 1): ExTRI2; PMID 16381018
- CNTF (ciliary neurotrophic factor): NTNU Curated; PMID 16684879
- CSPG4 (chondroitin sulfate proteoglycan 4): ExTRI2; PMID 28536635
- CTNNB1 (catenin beta 1): ExTRI2; PMID 30826985
- CXCL14 (C-X-C motif chemokine ligand 14): GEREDB; PMID 19488965
- DACH2 (dachshund family transcription factor 2): ExTRI2; PMID 11287190
- DCX (doublecortin): ExTRI2; PMID 17471488
- DHH (desert hedgehog signaling molecule): ExTRI2; PMID 17187370
- DLG1 (discs large MAGUK scaffold protein 1): ExTRI2; PMID 24699546
- DMRT2 (doublesex and mab-3 related transcription factor 2): ExTRI2; PMID 20368965, 17974128
- DPYSL2 (dihydropyrimidinase like 2): TRRUST; PMID 17229153
- EN2 (engrailed homeobox 2): ExTRI2; PMID 11863357
- EPHA2 (EPH receptor A2): ExTRI2, NTNU Curated; PMID 15688035
- EPHA4 (EPH receptor A4): ExTRI2, NTNU Curated; PMID 15688035
- FAM193B (family with sequence similarity 193 member B): ExTRI2; PMID 21177767
- FANCD2 (FA complementation group D2): ExTRI2; PMID 24787670
- FAT1 (FAT atypical cadherin 1): ExTRI2; PMID 11863357
- FGF17 (fibroblast growth factor 17): ExTRI2; PMID 17187370
- FRZB (frizzled related protein): ExTRI2; PMID 26071485
- GJB1 (gap junction protein beta 1): ExTRI2; PMID 16494873
- IGFBP2 (insulin like growth factor binding protein 2): ExTRI2; PMID 16381018
- ITM2A (integral membrane protein 2A): ExTRI2; PMID 23650549, 11863357
- JAKMIP2 (janus kinase and microtubule interacting protein 2): ExTRI2; PMID 17471488
- JARID2 (jumonji and AT-rich interaction domain containing 2): ExTRI2; PMID 23435416
- KITLG (KIT ligand): ExTRI2; PMID 17187370
- KLKB1 (kallikrein B1): ExTRI2; PMID 27651434
- LY6K (lymphocyte antigen 6 family member K): ExTRI2; PMID 27494879
- MCAM (melanoma cell adhesion molecule): ExTRI2; PMID 17187370
- MEOX2 (mesenchyme homeobox 2): ExTRI2; PMID 12587921
- MMP7 (matrix metallopeptidase 7): ExTRI2; PMID 30826985
- MYC (MYC proto-oncogene, bHLH transcription factor): ExTRI2; PMID 30826985
- NRCAM (neuronal cell adhesion molecule): ExTRI2; PMID 17471488
- PDGFA (platelet derived growth factor subunit A): ExTRI2; PMID 10208749
- PITRM1 (pitrilysin metallopeptidase 1): ExTRI2; PMID 19877269
- POPDC1 (popeye domain cAMP effector 1): ExTRI2; PMID 11863357
- PTEN (phosphatase and tensin homolog): ExTRI2; PMID 21802410
- PTN (pleiotrophin): ExTRI2; PMID 24348888
- PTPRJ (protein tyrosine phosphatase receptor type J): ExTRI2; PMID 9792553
- RAC1 (Rac family small GTPase 1): ExTRI2; PMID 17187370, 16381018
- RNMT (RNA guanine-7 methyltransferase): TFactS
- SHH (sonic hedgehog signaling molecule): TRRUST; PMID 20569257
- SHMT1 (serine hydroxymethyltransferase 1): ExTRI2; PMID 21346092
- SOSTDC1 (sclerostin domain containing 1): ExTRI2, GEREDB; PMID 18483623
- SPRY1 (sprouty RTK signaling antagonist 1): ExTRI2; PMID 18593883
- TFAP2B (transcription factor AP-2 beta): ExTRI2; PMID 17525748, 24360906
- TPD52 (tumor protein D52): ExTRI2; PMID 21802410
- TWIST1 (twist family bHLH transcription factor 1): ExTRI2; PMID 24360906
- TYMS (thymidylate synthetase): ExTRI2; PMID 21346092
- UTRN (utrophin): ExTRI2; PMID 27651778
- WNT1 (Wnt family member 1): ExTRI2; PMID 18086577, 30826985
